Endothelin-converting enzyme 2 (gene ECE2, UniProt P0DPD6, HMDBP12657); also called ECE-2

Organism: Homo sapiens
EC: 3.4.24.71
Specific function: Converts big endothelin-1 to endothelin-1. Also involved in the processing of various neuroendocrine peptides, including neurotensin, angiotensin I, substance P, proenkephalin-derived peptides, and prodynorphin-derived peptides. May play a role in amyloid-beta processing (By similarity).
Domains: Peptidase_M13 (PF01431), Peptidase_M13_N (PF05649)

Associated metabolites:
Big endothelin; Neurotensin

Gene Ontology:
Biological process: cell-cell signaling; peptide hormone processing; methylation; G-protein coupled receptor signaling pathway; protein processing
Cellular component: cytoplasmic vesicle membrane; integral to membrane; plasma membrane; Golgi membrane; transport vesicle membrane
Molecular function: metal ion binding; metalloendopeptidase activity; methyltransferase activity

References:
PMID 15489334, PMID 12975309, PMID 16641997, PMID 9628581, PMID 11718899, PMID 12560336